Organism: Homo sapiens

Regulation collected from pathway and interaction resources:
- RB1 (Retinoblastoma-associated protein) inhibits [this gene product] [BioGRID, Cui2007, DIP, ELM, HINT, HPRD, InnateDB, IntAct, KEGG, LMPID, Lit-BM-17, SIGNOR, SPIKE, Wang; PMID 10393912, 11713253, 12963846, 15670817, 16249186, 16496386, 18216119, 22768064, 36820913, 8346196, 9553123, 12598654, 23472054, 7739537, 8255752, 8657117, 8816798, 12502741, 27567532, 8413249, 10523633, 10869426, 10891495, 11090181, 11583618, 1388726, 1531040, 15485920, 15619620, 15949438, 16360038, 16374512, 1638634, 17380128, 19249677, 20839231, 20871633, 21085491, 25257171, 28074012, 28542143, 29521627, 34591612, 34591642, 7828850, 8230483, 8449399, 8458319, 8816797, 8896460, 9125176, 9219533, 9315635, 9400991, 9422723, 9632788, 39938803, 10207050, 10499802, 11839806, 12096339, 12397079, 12947005, 15485814, 15837424, 16766265, 18391203, 19058874, 19477924, 22078878, 23001041, 7958924, 8626527, 9468140, 9501179, 11420730, 17488475, 17145710]
- TFDP1 (Transcription factor Dp-1) activates [this gene product] [Cui2007, DIP, HINT, HPRD, IntAct, Lit-BM-17, SIGNOR, Wang; PMID 7739537, 8657117, 8816798, 9464260, 15133492, 16360038, 22327218, 22629304, 34591642, 7892279, 8405995, 9199321, 9704927, 8816502, 20211142, 25368385, 27705803, 9501179, 9780002, 14618416]
- ATM (Serine-protein kinase ATM) activates [this gene product] [ACSN, BEL-Large-Corpus, HPRD, NCI-PID, NetworKIN, PhosphoPoint, PhosphoSite, REACH, SIGNOR, SPIKE, Sparser, Wang, iPTMnet, phosphoELM; PMID 15140942, 15494392, 15838517, 11459832, 17570479, 20860841, 20972224, 21543892, 22174788, 23219173, 24741006, 25087188, 27025900, 27028861, 27679857, 28812991, 31897226, 32541902, 33665206]
- CCNA1 (Cyclin-A1) inhibits (majority of sources) or activates [this gene product] [ACSN, HINT, HPRD, SPIKE, Wang; PMID 11980909, 15123636, 15133492, 15279786, 15558010, 15840440, 16123593, 16135794, 16213134, 17303408, 17660363, 18590585, 7575488, 9556498, 9736735, 10022926, 16774918, 11739724]
- CCND1 (G1/S-specific cyclin-D1) inhibits (majority of sources) or activates [this gene product] [ACSN, Cui2007, Wang; PMID 10385618, 10498883, 10778858, 11520855, 15279786, 16236519, 17303408, 17660363, 18590585, 18786381, 19075565, 20068082, 7575488, 7736585, 9190208, 9315635, 9425340, 9736735]
- CCND2 (G1/S-specific cyclin-D2) inhibits [this gene product] [ACSN, Wang; PMID 10385618, 10498883, 10778858, 11520855, 15279786, 16236519, 17303408, 17660363, 18590585, 18786381, 19075565, 20068082, 7575488, 7736585, 9190208, 9315635, 9425340, 9736735]
- CCND3 (G1/S-specific cyclin-D3) inhibits [this gene product] [ACSN, Wang; PMID 10385618, 10498883, 10778858, 11520855, 15279786, 16236519, 17303408, 17660363, 18590585, 18786381, 19075565, 20068082, 7575488, 7736585, 9190208, 9315635, 9425340, 9736735]
- CDK4 (Cyclin-dependent kinase 4) inhibits (majority of sources) or activates [this gene product] [ACSN, Wang; PMID 10385618, 10498883, 10778858, 11520855, 15279786, 16236519, 17303408, 17660363, 18590585, 18786381, 19075565, 20068082, 7575488, 7736585, 9190208, 9315635, 9425340, 9736735]
- CDK6 (Cyclin-dependent kinase 6) inhibits (majority of sources) or activates [this gene product] [ACSN, Wang; PMID 10385618, 10498883, 10778858, 11520855, 15279786, 16236519, 17303408, 17660363, 18590585, 18786381, 19075565, 20068082, 7575488, 7736585, 9190208, 9315635, 9425340, 9736735]
- CDKN1A (Cyclin-dependent kinase inhibitor 1) inhibits [this gene product] [ACSN, Wang; PMID 10385618, 10498883, 10778858, 11520855, 15279786, 16236519, 17303408, 17660363, 18590585, 18786381, 19075565, 20068082, 7575488, 7736585, 9190208, 9315635, 9425340, 9736735]
- CDKN1B (Cyclin-dependent kinase inhibitor 1B) inhibits [this gene product] [ACSN; PMID 10385618, 10498883, 10778858, 11520855, 15279786, 16236519, 17303408, 17660363, 18590585, 18786381, 19075565, 20068082, 7575488, 7736585, 9190208, 9315635, 9425340]
- ATR (Serine/threonine-protein kinase ATR) activates [this gene product] [ACSN, HPRD, PhosphoPoint, PhosphoSite, REACH, SIGNOR, SPIKE, Sparser, iPTMnet, phosphoELM; PMID 15140942, 15494392, 15838517, 11459832, 22184068, 27903963, 22174788, 23202967, 24741006, 26843428, 27025900, 27028861, 27827925, 33665206, 20413589]
- CCNA2 (Cyclin-A2) activates [this gene product] [ACSN, Cui2007, HINT, HPRD, LMPID, Wang; PMID 11980909, 15123636, 15133492, 15558010, 15840440, 16123593, 16135794, 16213134, 9556498, 9736735, 12501191, 21653699, 7969176, 8458319, 9199321]
- CDK2 (Cyclin-dependent kinase 2) activates (majority of sources) or inhibits [this gene product] [ACSN, Cui2007, HINT, NetworKIN, PhosphoPoint, REACH, Sparser, Wang; PMID 11420722, 12006580, 15279786, 17303408, 17660363, 18590585, 7575488, 9315635, 11245432, 7969176, 8458319, 9199321, 17570479, 16213134, 25101673]
- CHEK2 (Serine/threonine-protein kinase Chk2) activates [this gene product] [ACSN, HPRD, HPRD-phos, PhosphoNetworks, PhosphoPoint, PhosphoSite, REACH, SIGNOR, SPIKE, Sparser, Wang, iPTMnet, phosphoELM; PMID 15140942, 15838517, 12717439, 20603083, 15585169, 19473886, 20860841, 22180494, 22558186, 23219173, 25101673, 27679857, 33322746]
- RBL1 (Retinoblastoma-like protein 1) inhibits [this gene product] [ELM, HINT, Lit-BM-17, Wang; PMID 12502741, 12598654, 27567532, 8346196, 8413249, 16360038, 34591642, 8230483, 8458319, 12096339, 23853093, 8657117, 9501179]
- CCNE1 (G1/S-specific cyclin-E1) activates [this gene product] [ACSN, HINT, InnateDB, Wang; PMID 11420722, 12006580, 15279786, 17303408, 17660363, 18590585, 7575488, 9315635, 18687693, 21653699]
- CCNE2 (G1/S-specific cyclin-E2) acts on [this gene product] [ACSN; PMID 11420722, 12006580, 15279786, 17303408, 17660363, 18590585, 7575488, 9315635]
- CDK1 (Cyclin-dependent kinase 1) activates [this gene product] [ACSN, HPRD, HPRD-phos, NetworKIN, PhosphoPoint, PhosphoSite, SIGNOR, iPTMnet, phosphoELM; PMID 15279786, 17303408, 17660363, 18590585, 7575488, 8087847, 17570479, 27175585]
- CDKN2A (Tumor suppressor ARF) inhibits [this gene product] [ACSN, BioGRID, Cui2007, DIP, HINT, HPRD, SPIKE, Wang; PMID 12446760, 16135794, 11314038, 12082609, 34591642, 11274364, 18319725, 18805416]
- CDKN2A (Cyclin-dependent kinase inhibitor 2A) inhibits [this gene product] [ACSN, BioGRID, Cui2007, DIP, HINT, HPRD, SPIKE, Wang; PMID 12446760, 16135794, 11314038, 12082609, 34591642, 11274364, 18319725, 18805416]
- TFDP2 (Transcription factor Dp-2) inhibits [this gene product] [DIP, HINT, HPRD, Lit-BM-17, Wang; PMID 7739537, 8755520, 33961781, 34591642, 9704927, 9368098, 26186194, 9501179]
- CDK8 (Cyclin-dependent kinase 8) inhibits [this gene product] [HPRD, PhosphoSite, REACH, RLIMS-P, SIGNOR, Sparser, Wang, iPTMnet, phosphoELM; PMID 20616879, 22945643, 18794899, 30524203, 31248103, 32596239, 32961708]
- TOPBP1 (DNA topoisomerase 2-binding protein 1) inhibits [this gene product] [BioGRID, DIP, DOMINO, HINT, HPRD, IntAct, Lit-BM-17, SPIKE, Wang; PMID 20413589, 12697828, 14576432, 14576433, 17006541, 24081328, 18660752]
- CCNA2+CDK2 complex activates [this gene product] [SPIKE; PMID 11980909, 15133492, 16135794, 18319725, 9556498]
- CREBBP (Histone lysine acetyltransferase CREBBP) activates [this gene product] [ACSN, HINT, HPRD, Lit-BM-17, Wang; PMID 10753885, 15123636, 15126619, 12748276, 8932363]
- E2F6 (Transcription factor E2F6) inhibits (majority of sources) or activates [this gene product] [ACSN, HPRD, SPIKE, Wang; PMID 12004135, 9689056, 12909625, 18562691, 18319725]
- EP300 (Histone acetyltransferase p300) activates [this gene product] [ACSN, HINT, Wang; PMID 10753885, 15123636, 15126619, 15286281, 9652736]
- SP1 (Transcription factor Sp1) activates [this gene product] [HINT, HPRD, MPPI, Wang; PMID 10409740, 10547281, 8657141, 8657142, 10850422]
- CDK7 (Cyclin-dependent kinase 7) inhibits [this gene product] [HPRD, Lit-BM-17, PhosphoNetworks, PhosphoPoint, PhosphoSite, REACH, SIGNOR, Sparser, iPTMnet, phosphoELM; PMID 10428966, 23397142, 17050006, 20447425]
- GSK3B (Glycogen synthase kinase-3 beta) acts on [this gene product] [HPRD, NetworKIN, PhosphoSite, REACH, RLIMS-P, iPTMnet, phosphoELM; PMID 18367454, 17570479, 17050006, 20447425]
- GTF2H1 (General transcription factor IIH subunit 1) inhibits [this gene product] [ACSN, HINT, HPRD, HPRD-phos, PhosphoSite, SIGNOR, iPTMnet, phosphoELM; PMID 15123636, 16213134, 10428966, 9400991]
- HDAC1 (Histone deacetylase 1) activates (majority of sources) or inhibits [this gene product] [BioGRID, HINT, SPIKE, Wang; PMID 17980157, 9468139, 9468140, 18319725]
- MAP3K7 (Mitogen-activated protein kinase kinase kinase 7) acts on [this gene product] [PhosphoSite, Sparser, iPTMnet; PMID 26724859, 27935805, 29264472, 8087847]
- TP53 (Cellular tumor antigen p53) inhibits [this gene product] [HINT, HPRD, InnateDB, Wang; PMID 16037820, 8557038, 11739724, 22480684]
- TRRAP (Transformation/transcription domain-associated protein) acts on [this gene product] [BioGRID, HPRD, PhosphoPoint, SPIKE; PMID 18542057, 9708738, 11418595, 17145710]
- BIRC2 (Baculoviral IAP repeat-containing protein 2) activates [this gene product] [HINT, InnateDB, SIGNOR; PMID 21653699, 28542143, 30359437]
- CDK3 (Cyclin-dependent kinase 3) inhibits [this gene product] [ACSN, HINT, HPRD, PhosphoPoint, Wang; PMID 15838516, 11733001, 8846921]
- E2F3 (Transcription factor E2F3) activates [this gene product] [ACSN, SPIKE, Wang; PMID 10766737, 14576826, 18319725]
- E2F4 (Transcription factor E2F4) activates (majority of sources) or inhibits [this gene product] [ACSN, SPIKE, Wang; PMID 10766737, 14576826, 18319725]
- KAT2A (Histone acetyltransferase KAT2A) activates [this gene product] [BioGRID, HINT, IntAct, Wang; PMID 36292703, 20972224, 24502362]
- MCPH1 (Microcephalin) activates [this gene product] [BioGRID, DOMINO, IntAct, Lit-BM-17, SPIKE; PMID 23697381, 18660752, 23001041]
- MIR17HG (Putative microRNA 17 host gene protein) inhibits [this gene product] [ACSN, KEGG, SPIKE; PMID 15944709, 17135249, 21741842]
- NDN (Necdin) inhibits [this gene product] [HINT, HPRD, Lit-BM-17, SIGNOR; PMID 14593116, 9422723, 24392139]
- PHB1 (Prohibitin 1) inhibits [this gene product] [DIP, HINT, HPRD, InnateDB, Wang; PMID 12065415, 10523633, 14637159]
- CCNC+CDK8+MED12+MED13+MED13L complex inhibits [this gene product] [SIGNOR; PMID 18794899, 22945643]
- CUL1 (Cullin-1) activates [this gene product] [HINT, HPRD, Wang; PMID 10559858, 11245432]
- E2F2 (Transcription factor E2F2) activates [this gene product] [ACSN, SPIKE; PMID 10766737, 18319725]
- E2F7 (Transcription factor E2F7) inhibits [this gene product] [ACSN, SPIKE, Wang; PMID 14633988, 18319725]
- E2F8 (Transcription factor E2F8) inhibits [this gene product] [ACSN, SPIKE, Wang; PMID 16179649, 18319725]
- MAPK3 (Mitogen-activated protein kinase 3) activates [this gene product] [SIGNOR; PMID 14967450, 22802261]
- MDM2 (E3 ubiquitin-protein ligase Mdm2) activates [this gene product] [BioGRID, Wang; PMID 32453417, 37537694]
- PARP1 (Poly [ADP-ribose] polymerase 1) activates [this gene product] [HINT, HPRD, IntAct, SPIKE, Wang; PMID 14627987, 20133863]
- RBL2 (Retinoblastoma-like protein 2) inhibits [this gene product] [HINT, Wang; PMID 34591642, 7892279]
- SIRT1 (NAD-dependent protein deacetylase sirtuin-1) inhibits [this gene product] [HINT, IntAct, Wang; PMID 16892051, 19188449]
- SKP2 (S-phase kinase-associated protein 2) activates [this gene product] [BioGRID, Cui2007, HPRD, Wang; PMID 17471231, 10559858]
- ARID3A (AT-rich interactive domain-containing protein 3A) activates [this gene product] [HPRD, SPIKE, Wang; PMID 9780002]
- ATAD2 (ATPase family AAA domain-containing protein 2) activates [this gene product] [SPIKE; PMID 17998543]
- BRD2 (Bromodomain-containing protein 2) acts on [this gene product] [HPRD, PhosphoPoint; PMID 10965846]
- CCNH+CDK7+ERCC2+ERCC3+GTF2H1+GTF2H2+GTF2H2C+2+GTF2H3+GTF2H4+GTF2H5+MNAT1 complex inhibits [this gene product] [SIGNOR; PMID 10428966]
- CDCA4 (Cell division cycle-associated protein 4) inhibits [this gene product] [SPIKE, Wang; PMID 16984923]
- CUL1+SKP1+SKP2 complex inhibits [this gene product] [SIGNOR; PMID 10559858]
- DDB1 (DNA damage-binding protein 1) activates [this gene product] [SIGNOR; PMID 9418871]
- DDB2 (DNA damage-binding protein 2) activates [this gene product] [HPRD, MPPI, SIGNOR; PMID 9418871]
- EGFR (Epidermal growth factor receptor) activates [this gene product] [SPIKE; PMID 16299810]
- HDAC3 (Histone deacetylase 3) activates [this gene product] [SIGNOR; PMID 23213415]
- HIC1 (Hypermethylated in cancer 1 protein) inhibits [this gene product] [SPIKE; PMID 19015639]
- MAPK1 (Mitogen-activated protein kinase 1) activates [this gene product] [NetworKIN, Wang; PMID 17570479]
- MAPK8 (Mitogen-activated protein kinase 8) inhibits [this gene product] [SIGNOR; PMID 10075927]
- MAPKAPK2 (MAP kinase-activated protein kinase 2) acts on [this gene product] [REACH, RLIMS-P, Sparser, iPTMnet; PMID 22802261]
- MYC (Myc proto-oncogene protein) activates [this gene product] [SPIKE; PMID 15944709]
- NFYA+NFYB+NFYC complex activates [this gene product] [SPIKE; PMID 10660616]
- PRKACA (cAMP-dependent protein kinase catalytic subunit alpha) activates [this gene product] [PhosphoSite, SIGNOR; PMID 33110360]
- PTEN (Phosphatidylinositol 3,4,5-trisphosphate 3-phosphatase and dual-specificity protein phosphatase PTEN) activates [this gene product] [SPIKE; PMID 17218262]
- TBK1 (Serine/threonine-protein kinase TBK1) acts on [this gene product] [PhosphoSite, Sparser, iPTMnet; PMID 26724859]
- TP53BP1 (TP53-binding protein 1) inhibits [this gene product] [HPRD, Wang; PMID 8896460]
- TRIM28 (Transcription intermediary factor 1-beta) activates [this gene product] [BioGRID, Wang; PMID 17704056]
- YWHAQ (14-3-3 protein theta) activates [this gene product] [Lit-BM-17, SPIKE; PMID 15494392]
- Signalling regulators without a cited paper, each inhibits [this gene product]: ARID4A, HES1, SMARCA4, TFDP3 [Wang]
- Signalling regulators without a cited paper, each activates [this gene product]: CARM1, CSNK1D, MECOM, NR4A1, PPM1D, RPS6KB1, SKP1, VEGFA [Wang]; CDC34, PSMB6 [Cui2007, Wang]
- Signalling regulators without a cited paper, each acts on [this gene product]: CHEK1 [HPRD, PhosphoPoint, PhosphoSite, phosphoELM]; CHEK2, CHUK [iPTMnet]; MAPK11 [HPRD, PhosphoSite, iPTMnet, phosphoELM]; TTK [PhosphoPoint]
- [this gene product] ([this gene product]) induces transcription of [this gene product] [ExTRI, FANTOM4, HTRI, HTRIdb, IntAct, NTNU.Curated, PAZAR, RegNetwork, TFactS, TRED, TRRUST, DoRothEA confidence A; PMID 10760093, 11570822, 12063292, 14576826, 14627987, 15073182, 16725311, 17570542, 17976373, 18632648, 22911364, 7958836, 9704924, 7958837]
- RB1 (Retinoblastoma-associated protein) represses transcription of [this gene product] [TRRUST; PMID 11939591, 12460790, 1534305, 21602887, 8575214, 9326598, 9400991, 9671466]
- TP53 (Cellular tumor antigen p53) represses transcription of [this gene product] [ExTRI, GEREDB, NTNU.Curated, RegNetwork, TRED, TRRUST, DoRothEA confidence A; PMID 11795482, 17210690, 20805247, 21715977, 22952705, 8557038]
- ESR1 (Estrogen receptor) induces transcription of [this gene product] [ExTRI, NTNU.Curated, PAZAR, RegNetwork, TFactS, TRED, TRRUST, DoRothEA confidence A; PMID 10446910, 12697671, 20215421, 22791811]
- SP1 (Transcription factor Sp1) induces transcription of [this gene product] [DoRothEA-A, ExTRI, FANTOM4, HTRI, HTRIdb, NTNU.Curated, RegNetwork, TFactS, TRED, TRRUST, DoRothEA confidence A; PMID 10446910, 12697671, 18440323, 9054613]
- E2F3 (Transcription factor E2F3) induces transcription of [this gene product] [DoRothEA-A, ExTRI, HTRI, HTRIdb, TFactS, DoRothEA confidence A; PMID 12063292, 14576826, 7958836]
- HCFC1 (Host cell factor 1) induces transcription of [this gene product] [GOA, TRRUST; PMID 17612494, 19763085, 23629655]
- NFYA (Nuclear transcription factor Y subunit alpha) induces transcription of [this gene product] [FANTOM4, NTNU.Curated, TFactS, DoRothEA confidence D; PMID 10446910, 12697671, 20952509]
- E2F4 (Transcription factor E2F4) represses transcription of [this gene product] [DoRothEA-A, ExTRI, FANTOM4, HTRI, HTRIdb, IntAct, NTNU.Curated, PAZAR, TFactS, DoRothEA confidence A; PMID 10208422, 14576826]
- HES1 (Transcription factor HES-1) represses transcription of [this gene product] [ExTRI, NTNU.Curated, Pavlidis2021, SIGNOR, TFactS, TRRUST, DoRothEA confidence A; PMID 15467735, 19891787]
- MYC (Myc proto-oncogene protein) induces transcription of [this gene product] [DoRothEA-A, ExTRI, HTRI, HTRIdb, RegNetwork, TFactS, TRED, DoRothEA confidence A; PMID 12695333, 19603422]
- NR4A1 (Nuclear receptor subfamily 4immunitygroup A member 1) induces transcription of [this gene product] [ExTRI, FANTOM4, HOCOMOCO, NTNU.Curated, TFactS, TRRUST, DoRothEA confidence A; PMID 12947120, 24706823]
- PA2G4 (Proliferation-associated protein 2G4) represses transcription of [this gene product] [TRRUST, DoRothEA confidence D; PMID 16254079, 17786317]
- TFDP3 (Transcription factor Dp family member 3) represses transcription of [this gene product] [GOA, TRRUST, DoRothEA confidence D; PMID 17062573, 23212661]
- ARID3A (AT-rich interactive domain-containing protein 3A) induces transcription of [this gene product] [TRRUST, DoRothEA confidence D; PMID 23659165]
- CTNNB1 (Catenin beta-1) induces transcription of [this gene product] [Pavlidis2021, TFactS; PMID 19900401]
- E2F2 (Transcription factor E2F2) induces transcription of [this gene product] [ARACNe-GTEx, TFactS, DoRothEA confidence A; PMID 7958836]
- E2F6 (Transcription factor E2F6) represses transcription of [this gene product] [ExTRI, NTNU.Curated, TFactS, TRRUST, DoRothEA confidence A; PMID 18562691]
- E2F7 (Transcription factor E2F7) represses transcription of [this gene product] [ARACNe-GTEx, IntAct, TRRUST, DoRothEA confidence A; PMID 18202719]
- E2F8 (Transcription factor E2F8) represses transcription of [this gene product] [ARACNe-GTEx, TRRUST, DoRothEA confidence A; PMID 18202719]
- ELL (RNA polymerase II elongation factor ELL) represses transcription of [this gene product] [TRRUST; PMID 24344198]
- ERCC2 (General transcription and DNA repair factor IIH helicase subunit XPD) regulates transcription of [this gene product] [TRRUST; PMID 9400991]
- FOS (Protein c-Fos) induces transcription of [this gene product] [ExTRI, NTNU.Curated, PAZAR, DoRothEA confidence D; PMID 22791811]
- FOXJ3 (Forkhead box protein J3) induces transcription of [this gene product] [GOA; PMID 22740631]
- HDAC1 (Histone deacetylase 1) represses transcription of [this gene product] [TRRUST; PMID 9724731]
- HES6 (Transcription cofactor HES-6) induces transcription of [this gene product] [GEREDB, SIGNOR; PMID 19891787]
- HIC1 (Hypermethylated in cancer 1 protein) represses transcription of [this gene product] [SIGNOR, TFe, TRRUST, DoRothEA confidence A; PMID 19486893]
- IRF1 (Interferon regulatory factor 1) represses transcription of [this gene product] [TRRUST, DoRothEA confidence D; PMID 22200613]
- KLF15 (Krueppel-like factor 15) induces transcription of [this gene product] [ExTRI, GEREDB, NTNU.Curated; PMID 20123965]
- KMT2E (Histone reader KMT2E) induces transcription of [this gene product] [GOA; PMID 23629655]
- MECOM (Histone-lysine N-methyltransferase MECOM) induces transcription of [this gene product] [NTNU.Curated; PMID 14555651]
- MYBL2 (Myb-related protein B) represses transcription of [this gene product] [ExTRI, KEGG, NTNU.Curated; PMID 17976373]
- NANOG (Homeobox protein NANOG) induces transcription of [this gene product] [NTNU.Curated; PMID 22378194]
- NFKB1 complex induces transcription of [this gene product] [ExTRI, TRRUST; PMID 16725311]
- NFKB1 (Nuclear factor NF-kappa-B p105 subunit) induces transcription of [this gene product] [TRRUST, DoRothEA confidence D; PMID 16725311]
- NFKB1+NFKB2 complex induces transcription of [this gene product] [ExTRI, TRRUST; PMID 16725311]
- NFKB1+REL complex induces transcription of [this gene product] [ExTRI, TRRUST; PMID 16725311]
- NFKB1+RELA complex induces transcription of [this gene product] [ExTRI, TRRUST; PMID 16725311]
- NFKB1+RELB complex induces transcription of [this gene product] [ExTRI, TRRUST; PMID 16725311]
- NFKB2 complex induces transcription of [this gene product] [ExTRI, TRRUST; PMID 16725311]
- NFKB2+REL complex induces transcription of [this gene product] [ExTRI, TRRUST; PMID 16725311]
- NFKB2+RELA complex induces transcription of [this gene product] [ExTRI, TRRUST; PMID 16725311]
- NFKB2+RELB complex induces transcription of [this gene product] [ExTRI, TRRUST; PMID 16725311]
- NKX6-1 (Homeobox protein Nkx-6.1) induces transcription of [this gene product] [NTNU.Curated; PMID 24706823]
- NR0B2 (Nuclear receptor subfamily 0 group B member 2) represses transcription of [this gene product] [TRRUST; PMID 18657049]
- NR2F2 (COUP transcription factor 2) induces transcription of [this gene product] [TRRUST, DoRothEA confidence D; PMID 22734039]
- NRF1 (Nuclear respiratory factor 1) induces transcription of [this gene product] [ExTRI, NTNU.Curated; PMID 10634932]
- PARP1 (Poly [ADP-ribose] polymerase 1) induces transcription of [this gene product] [TRRUST; PMID 14627987]
- PAX8 (Paired box protein Pax-8) induces transcription of [this gene product] [ExTRI, IntAct, NTNU.Curated, TRRUST, DoRothEA confidence A; PMID 21602887]
- PGR (Progesterone receptor) induces transcription of [this gene product] [ExTRI, GEREDB, NTNU.Curated, TRRUST, DoRothEA confidence D; PMID 20123965]
- POLR1A (DNA-directed RNA polymerase I subunit RPA1) represses transcription of [this gene product] [TRRUST; PMID 21878508]
- REL complex induces transcription of [this gene product] [ExTRI, TRRUST; PMID 16725311]
- RELA complex induces transcription of [this gene product] [ExTRI, TRRUST; PMID 16725311]
- RELA (Transcription factor p65) induces transcription of [this gene product] [TRRUST, DoRothEA confidence D; PMID 16725311]
- RELA+RELB complex induces transcription of [this gene product] [ExTRI, TRRUST; PMID 16725311]
- RELB complex induces transcription of [this gene product] [ExTRI, TRRUST; PMID 16725311]
- REL+RELA complex induces transcription of [this gene product] [ExTRI, TRRUST; PMID 16725311]
- REL+RELB complex induces transcription of [this gene product] [ExTRI, TRRUST; PMID 16725311]
- RORA (Nuclear receptor ROR-alpha) induces transcription of [this gene product] [TRRUST, DoRothEA confidence D; PMID 24891616]
- SIN3A (Paired amphipathic helix protein Sin3a) represses transcription of [this gene product] [TRRUST; PMID 16254079]
- TBP (TATA-box-binding protein) induces transcription of [this gene product] [TRRUST, DoRothEA confidence D; PMID 9400991]
- TCF7L2 (Transcription factor 7-like 2) induces transcription of [this gene product] [Pavlidis2021; PMID 23295773]
- TFDP1 (Transcription factor Dp-1) induces transcription of [this gene product] [ExTRI, NTNU.Curated; PMID 9704924]
- THRA (Thyroid hormone receptor alpha) induces transcription of [this gene product] [ExTRI, NTNU.Curated, TFactS, DoRothEA confidence D; PMID 12511608]
- TP73 (Tumor protein p73) induces transcription of [this gene product] [ARACNe-GTEx, TRRUST, DoRothEA confidence D; PMID 19363520]
- TRIM16 (E3 ubiquitin-protein ligase TRIM16) represses transcription of [this gene product] [TRRUST; PMID 20729920]
- YBX1 (Y-box-binding protein 1) induces transcription of [this gene product] [ExTRI, NTNU.Curated, TRRUST, DoRothEA confidence D; PMID 22205655]
- hsa-miR-20;hsa-miR-20a targets the mRNA of [this gene product] [miRDeathDB, miRTarBase, ncRDeathDB; PMID 15944709, 18025036, 18836483, 19110058, 21283765, 23868977, 27282946, 17135249, 19148830, 25130806]
- hsa-miR-106b targets the mRNA of [this gene product] [miR2Disease, miRDeathDB, miRTarBase, miRecords, ncRDeathDB; PMID 18328430, 18676839, 19486339, 21283765, 33495833]
- hsa-miR-17-5p targets the mRNA of [this gene product] [miR2Disease, miRDeathDB, miRTarBase, ncRDeathDB; PMID 15944709, 16940181, 18836483, 21283765, 19148830]
- hsa-miR-20a-3p targets the mRNA of [this gene product] [miRDeathDB, ncRDeathDB; PMID 15944709, 17135249, 19148830, 25130806]
- hsa-miR-106a targets the mRNA of [this gene product] [miR2Disease, miRTarBase; PMID 20643754, 21656380, 32174776]
- hsa-miR-205-5p targets the mRNA of [this gene product] [miRTarBase, ncRDeathDB; PMID 22578566, 23629002, 21454583]
- hsa-miR-34a targets the mRNA of [this gene product] [miR2Disease, miRTarBase, ncRDeathDB; PMID 27704360, 28293146, 23845991]
- hsa-miR-92a-3p targets the mRNA of [this gene product] [miRTarBase, ncRDeathDB; PMID 32917956, 19148830]
- hsa-miR-93 targets the mRNA of [this gene product] [miR2Disease, miRDeathDB, miRTarBase, miRecords, ncRDeathDB; PMID 18328430, 19486339]
- hsa-miR-106b-3p targets the mRNA of [this gene product] [miRDeathDB, ncRDeathDB; PMID 18328430]
- hsa-miR-1205 targets the mRNA of [this gene product] [miRTarBase; PMID 35994229]
- hsa-miR-149* targets the mRNA of [this gene product] [miRDeathDB, miRTarBase, ncRDeathDB; PMID 20623644]
- hsa-miR-17-3p;hsa-miR-17* targets the mRNA of [this gene product] [ncRDeathDB; PMID 19148830]
- hsa-miR-181b-5p targets the mRNA of [this gene product] [miRTarBase; PMID 23083446]
- hsa-miR-183 targets the mRNA of [this gene product] [miRTarBase; PMID 35655310]
- hsa-miR-18a* targets the mRNA of [this gene product] [ncRDeathDB; PMID 19148830]
- hsa-miR-18a-5p targets the mRNA of [this gene product] [ncRDeathDB; PMID 19148830]
- hsa-miR-19a targets the mRNA of [this gene product] [ncRDeathDB; PMID 19148830]
- hsa-miR-19a-5p targets the mRNA of [this gene product] [ncRDeathDB; PMID 19148830]
- hsa-miR-19b-1-5p targets the mRNA of [this gene product] [ncRDeathDB; PMID 19148830]
- hsa-miR-19b-3p targets the mRNA of [this gene product] [ncRDeathDB; PMID 19148830]
- hsa-miR-203a-3p targets the mRNA of [this gene product] [miRTarBase; PMID 21159887]
- hsa-miR-205-3p targets the mRNA of [this gene product] [ncRDeathDB; PMID 21454583]
- hsa-miR-20b-5p targets the mRNA of [this gene product] [miRTarBase; PMID 32174776]
- hsa-miR-21 targets the mRNA of [this gene product] [miRTarBase, miRecords; PMID 19906824]
- hsa-miR-223-3p targets the mRNA of [this gene product] [miRTarBase; PMID 20029046]
- hsa-miR-25-3p targets the mRNA of [this gene product] [ncRDeathDB; PMID 18328430]
- hsa-miR-25-5p targets the mRNA of [this gene product] [ncRDeathDB; PMID 18328430]
- hsa-miR-29a-3p targets the mRNA of [this gene product] [ncRDeathDB; PMID 23113351]
- hsa-miR-29a-5p targets the mRNA of [this gene product] [ncRDeathDB; PMID 23113351]
- hsa-miR-329-3p targets the mRNA of [this gene product] [miRTarBase; PMID 23866847]
- hsa-miR-330 targets the mRNA of [this gene product] [miR2Disease, miRDeathDB, miRTarBase, miRecords; PMID 19597470]
- hsa-miR-330-5p targets the mRNA of [this gene product] [miRDeathDB; PMID 19597470]
- hsa-miR-331 targets the mRNA of [this gene product] [miRTarBase; PMID 20510161]
- hsa-miR-34a* targets the mRNA of [this gene product] [ncRDeathDB; PMID 23845991]
- hsa-miR-34b-3p targets the mRNA of [this gene product] [ncRDeathDB; PMID 23845991]
- hsa-miR-34b;hsa-miR-34b* targets the mRNA of [this gene product] [ncRDeathDB; PMID 23845991]
- hsa-miR-34c-3p targets the mRNA of [this gene product] [ncRDeathDB; PMID 23845991]
- hsa-miR-34c-5p targets the mRNA of [this gene product] [ncRDeathDB; PMID 23845991]
- hsa-miR-362-3p targets the mRNA of [this gene product] [miRTarBase; PMID 23280316]
- hsa-miR-449 targets the mRNA of [this gene product] [ncRDeathDB; PMID 19960022]
- hsa-miR-449b-3p targets the mRNA of [this gene product] [ncRDeathDB; PMID 19960022]
- hsa-miR-449b-5p targets the mRNA of [this gene product] [ncRDeathDB; PMID 19960022]
- hsa-miR-519d-3p targets the mRNA of [this gene product] [miRTarBase; PMID 28146423]
- hsa-miR-92a-1-5p targets the mRNA of [this gene product] [ncRDeathDB; PMID 19148830]
- hsa-miR-93-3p targets the mRNA of [this gene product] [miRDeathDB, ncRDeathDB; PMID 18328430]
- Small molecules without a cited paper, each acts on [this gene product]: 126941, 2578, 3385, 36314, 36462, 387447, 448537, 60838 [CancerDrugsDB]
- ANRIL acts on [this gene product] [ncRDeathDB; PMID 23416462]
- GAS5 acts on [this gene product] [ncRDeathDB; PMID 24884417]
- H19 acts on [this gene product] [LncRNADisease; PMID 20380817]
- PCNA-AS1 acts on [this gene product] [LncRNADisease; PMID 10488129]
- Phosphorylation at Ser31 by ATM [BEL-Large-Corpus, HPRD, KEA, NCI-PID, PhosphoSite, REACH, SIGNOR, Sparser, phosphoELM; PMID 11459832, 17570479, 20860841, 20972224, 21543892, 22174788, 24741006, 25087188, 27025900, 27028861, 27679857, 28812991, 31897226, 33665206]; ATR [HPRD, KEA, PhosphoSite, REACH, SIGNOR, Sparser, phosphoELM; PMID 11459832, 22174788, 23202967, 24741006, 26843428, 27025900, 27028861, 27827925, 33665206]
- Phosphorylation at Thr130 by PRKACA [PhosphoSite, SIGNOR; PMID 33110360]
- Phosphorylation at Ser235 by PRKACA [PhosphoSite, SIGNOR; PMID 33110360]
- Phosphorylation at Ser332 by CDK1 [HPRD, KEA, PhosphoSite, SIGNOR, phosphoELM; PMID 8087847, 17570479]; TBK1 [PhosphoSite, Sparser; PMID 26724859]
- Phosphorylation at Ser337 by CDK1 [HPRD, KEA, PhosphoSite, SIGNOR, phosphoELM; PMID 8087847]; MAP3K7 [PhosphoSite, Sparser; PMID 26724859]
- Phosphorylation at Ser364 by CHEK2 [HPRD, KEA, PhosphoNetworks, PhosphoSite, REACH, SIGNOR, Sparser, phosphoELM; PMID 12717439, 15585169, 19473886, 20860841, 22180494, 22558186, 23219173, 25101673, 27679857, 33322746]; PRKACA [PhosphoSite, SIGNOR; PMID 33110360]; CHEK1 [HPRD, PhosphoSite, phosphoELM]
- Phosphorylation at Ser375 by CDK8 [HPRD, PhosphoSite, REACH, RLIMS-P, SIGNOR, Sparser, phosphoELM; PMID 18794899, 22945643, 30524203, 31248103, 32596239, 32961708]; MED13 [SIGNOR; PMID 18794899, 22945643]; MED13L [SIGNOR; PMID 18794899, 22945643]; MED12 [SIGNOR; PMID 18794899, 22945643]; CCNC [SIGNOR; PMID 18794899, 22945643]
- Phosphorylation at Ser403 by CDK7 [HPRD, KEA, PhosphoNetworks, PhosphoSite, REACH, SIGNOR, Sparser, phosphoELM; PMID 10428966, 17050006, 20447425]; CCNH [HPRD, KEA, PhosphoSite, SIGNOR, Sparser, phosphoELM; PMID 10428966, 17050006]; GTF2H2C+2 [HPRD, KEA, PhosphoSite, SIGNOR, Sparser, phosphoELM; PMID 10428966, 17050006]; GTF2H3 [HPRD, KEA, PhosphoSite, SIGNOR, Sparser, phosphoELM; PMID 10428966, 17050006]; GTF2H2 [HPRD, KEA, PhosphoSite, SIGNOR, Sparser, phosphoELM; PMID 10428966, 17050006]; ERCC3 [HPRD, KEA, PhosphoSite, SIGNOR, Sparser, phosphoELM; PMID 10428966, 17050006]; GTF2H5 [HPRD, KEA, PhosphoSite, SIGNOR, Sparser, phosphoELM; PMID 10428966, 17050006]; GTF2H1 [HPRD, KEA, PhosphoSite, SIGNOR, Sparser, phosphoELM; PMID 10428966, 17050006]; GTF2H4 [HPRD, KEA, PhosphoSite, SIGNOR, Sparser, phosphoELM; PMID 10428966, 17050006]; MNAT1 [HPRD, KEA, PhosphoSite, SIGNOR, Sparser, phosphoELM; PMID 10428966, 17050006]; ERCC2 [HPRD, KEA, PhosphoSite, SIGNOR, Sparser, phosphoELM; PMID 10428966, 17050006]; GSK3B [HPRD, PhosphoSite, REACH, RLIMS-P, phosphoELM; PMID 17050006, 20447425]; MAPK11 [HPRD, PhosphoSite, phosphoELM]
- Phosphorylation at Thr433 by CDK7 [HPRD, KEA, PhosphoNetworks, PhosphoSite, SIGNOR, Sparser, phosphoELM; PMID 10428966, 17050006]; GTF2H1 [HPRD, KEA, PhosphoSite, SIGNOR, phosphoELM; PMID 10428966]; MAPK11 [HPRD, PhosphoSite, phosphoELM]; GSK3B [HPRD, PhosphoSite, phosphoELM]
- Binding partners, no direction known: BTG3 [IntAct, SPIKE; PMID 17690688]; CEBPA [InnateDB, KEGG; PMID 19035457]; HCFC1 [ELM, HINT, LMPID, Lit-BM-17; PMID 16633736, 17612494, 20622854]; KAT2B [HINT, Wang; PMID 19188449, 24502362]; MDM4 [HPRD, Lit-BM-17; PMID 12532331]; MPP2 [KEGG]; NCOA3 [BioGRID, HINT, HPRD; PMID 16648476, 15169882, 16938873]; NCOA6 [HPRD, Lit-BM-17; PMID 14638867]; NPDC1 [HINT, HPRD, Lit-BM-17; PMID 11042687, 9181131]; NRIP1 [HINT, Lit-BM-17; PMID 20410059, 22629304]; PA2G4 [HINT, SPIKE; PMID 11268000, 21085677, 17145710]; SETD7 [BioGRID, HINT; PMID 22836579, 20603083, 21320024]; XIAP [BioGRID, InnateDB; PMID 25216527, 21653699]

Intercellular roles and location: intracellular
SIGNOR pathways: Cell cycle: G1/S phase transition; Cell cycle: G2/M phase transition; Luminal Breast Cancer; Malignant Melanoma; Pancreatic ductal adenocarcinoma (PDA)

Target: E2F1
Identifier: Q01094
Protein name: Transcription factor E2F1